Caption: Overview of the metabolic pathways in L. reuteri. Green arrows indicate the phosphoketolase pathway (PKP); blue arrows indicate Emden-Meyerhof Parnas pathway (EMP); orange arrows indicate the extensions of EMP; and the dotted arrows indicate multiple enzymatic reactions. Green backgrounds indicate the extracellular metabolites and blue backgrounds indicate the L. reuteri products. The pie diagram under the metabolites shows the percentage of models in each group that could produce those corresponding metabolites. Green-grey pie diagram showing the group of herbivore-derived strains, orange-grey pie diagram showing the omnivore-derived group and blue-grey pie showing the sourdough-derived group
Paper: Genome-scale insights into the metabolic versatility of Limosilactobacillus reuteri. Hao Luo, et al. BMC Biotechnol. 2021;21:46. PMC8325179, F3
Pathway figure: Genome-scale insights into the metabolic versatility of Limosilactobacillus reuteri
